Reaction: digalactosyl-diacylglycerol galactohydrolase
KEGG reaction R04470

Equation
Digalactosyl-diacylglycerol + H2O <=> 1,2-Diacyl-3-beta-D-galactosyl-sn-glycerol + D-Galactose

Compounds
- H2O (C00001, H2O)
- D-Galactose (C00124, C6H12O6)
- 1,2-Diacyl-3-beta-D-galactosyl-sn-glycerol (C03692, C11H16O10R2)
- Digalactosyl-diacylglycerol (C06037, C17H26O15R2)

Substrate-product pairs
- 1,2-Diacyl-3-beta-D-galactosyl-sn-glycerol / Digalactosyl-diacylglycerol (RC00059)
- D-Galactose / Digalactosyl-diacylglycerol (RC00451)

Pathways
- Glycerolipid metabolism (map00561)

Enzymes
- alpha-galactosidase (EC 3.2.1.22)

Orthologs
- alpha-galactosidase (GLA, K01189): human GLA
- alpha-galactosidase (melA, K07406): E. coli melA
- alpha-galactosidase (galA, rafA, K07407): Arabidopsis AT3G56310, AGAL2, AGAL1
